Reaction: O2 + D-Tyrosine <-> H2O + D-Dopaquinone (SABIO-RK)

Agaricus bisporus: monophenol monooxygenase (EC 1.14.18.1). Source: Study of tyrosine and dopa enantiomers as tyrosinase substrates initiating l- and d-melanogenesis pathways (PMID 32776353).
  D-Tyrosine + O2 => D-Dopaquinone + H2O; cofactor Cu2+; rate law Michaelis-Menten; pH 7, 25 °C; Km(D-Tyrosine) 0.0025 ± 0.00021 M, concentration(O2) 0.00026 M, kcat 8.71 ± 0.89 s^-1